4beta-hydroxymethyl-4alpha-methyl-5alpha-cholesta-8-en-3beta-ol (cpd45784) in ModelSEED biochemistry

formula C29H50O2, charge 0, mass 430.713; SMILES CC(C)CCC[C@@H](C)[C@H]1CC[C@H]2C3=C(CC[C@]12C)[C@@]1(C)CC[C@H](O)[C@](C)(CO)[C@@H]1CC3; InChIKey UVSRXDFMOZKKGE-FSDUGWFMSA-N

MetaCyc CPD-21734

Formed in:
- NADH + O2 + H+ + 4,4-Dimethyl-5alpha-cholesta-8-en-3beta-ol => H2O + NAD + 4beta-hydroxymethyl-4alpha-methyl-5alpha-cholesta-8-en-3beta-ol (rxn60111)
Consumed in:
- NADH + O2 + H+ + 4beta-hydroxymethyl-4alpha-methyl-5alpha-cholesta-8-en-3beta-ol => 2 H2O + NAD + 4beta-formyl-4alpha-methyl-5alpha-cholesta-8-en-3beta-ol (rxn57160)